cannabinol
Type: synthetic organic

Targets:
CB1 receptor [CNR1] (agonist, partial agonist; pKi 6.0-6.5; human; PMID 7565624, 8819477)
Nav1.7 [SCN9A] (channel blocker; pIC50 4.5; human; PMID 38263462)
Nav1.7 [SCN9A] (channel blocker; pIC50 5.0; human; PMID 38263462)
Nav1.8 [Scn10a] (channel blocker; pIC50 4.8; mouse; PMID 39835903)
TRPV2 [Trpv2] (activator, activation; pEC50 4.1; rat; PMID 18550765)